1,2,4-trimethylcyclohexane
Rattus norvegicus, Comparative Toxicogenomics Database, MeSH C069243

Interactions in context:
- NOS1 protein affects the reaction [1,2,4-trimethylcyclohexane results in increased abundance of Reactive Nitrogen Species] (PMID 11377403)
- NOS1 protein affects the reaction [1,2,4-trimethylcyclohexane results in increased abundance of Reactive Oxygen Species] (PMID 11377403)
